A human disease entry

Genes
- RBM10 (RNA binding motif protein 10)

This disease is TARP syndrome.
KEGG disease H00943
Category: Congenital malformation

TARP syndrome is a disorder marked by early lethality. It comprises Talipes equinovarus, atrial septal defect, Robin sequence (micrognathia, glossoptosis, and cleft palate), and persistence of the left superior vena cava. It is inherited in an X-linked recessive pattern. Expression analysis of mouse orthologue of the causative gene revealed that the gene is expressed in the parts where malformations in TARP syndrome are observed, such as in the branchial arches and in the limb/tail bud regions.

Classification
- Human diseases in ICD-11 classification > 20 Developmental anomalies > Multiple developmental anomalies or syndromes > LD2F  Syndromes with multiple structural anomalies, without predominant body system involvement

Cross-references
- ICD-11: LD2F.1Y
- ICD-10: Q87.8
- MeSH: C536942
- OMIM: 311900

References
- Johnston JJ et al. Massively parallel sequencing of exons on the X chromosome identifies RBM10 as the gene that causes a syndromic form of cleft palate. Am J Hum Genet 86:743-8 (2010) doi:10.1016/j.ajhg.2010.04.007
- Gripp KW et al. Long-term survival in TARP syndrome and confirmation of RBM10 as the disease-causing gene. Am J Med Genet A 155A:2516-20 (2011) doi:10.1002/ajmg.a.34190
- Kurpinski KT et al. Designation of the TARP syndrome and linkage to Xp11.23-q13.3 without samples from affected patients. Am J Med Genet A 120A:1-4 (2003) doi:10.1002/ajmg.a.10201
